MNXR178403: RXN0-284.c

Reaction: CPLX-123 = PC00033 + hypoxanthine
Not balanced or not checked.
Compounds:
- CPLX-123 (MNXM507109; seedM:cpd29101)
- PC00033 (MNXM588808; seedM:cpd29442)
- hypoxanthine (MNXM732487; chebi:17368), C5H4N4O, charge 0, SMILES O=C1NC=NC2=C1NC=N2

The same reaction in each source database:
- ModelSEED rxn28630 (RXN0-284.c): HYXN + PC00033 = CPLX-123
